MNXR101323: M7masnB transport from endoplasmic reticulum to Golgi apparatus

Reaction: (alpha-D-mannosyl)7-beta-D-mannosyl-diacetylchitobiosyl-L-asparagine, isoform B (protein) [side 1] = (alpha-D-mannosyl)7-beta-D-mannosyl-diacetylchitobiosyl-L-asparagine, isoform B (protein) [side 2]
Mass and charge balanced. Transport between compartments.

The same reaction in each source database:
- BiGG M7MASNBterg (M7masnB transport from endoplasmic reticulum to Golgi apparatus): (alpha-D-mannosyl)7-beta-D-mannosyl-diacetylchitobiosyl-L-asparagine, isoform B (protein) [Golgi] = (alpha-D-mannosyl)7-beta-D-mannosyl-diacetylchitobiosyl-L-asparagine, isoform B (protein) [endoplasmic reticulum]
